Organism: Mus musculus

Ligands in cell-cell communication lists:
1. Adm (Pro-adrenomedullin): listed by OmniPath ligrecextra; stimulation; PMID 16111673, 34789875, 15823563
2. Cort (Cortistatin): listed by OmniPath ligrecextra; stimulation; PMID 34789875, 34789874, 12915402, 16111673
3. Penk (Proenkephalin-A): listed by OmniPath ligrecextra; stimulation; PMID 15163697, 11850634, 23396314, 37591889

Receptor: A0A0R4J1Z0